Ortholog: phosphate system cyclin PHO80
KEGG ortholog K06654
Symbol: PHO80

[Pathways]
Cell cycle - yeast (map04111)

[Functional classification]
Transcription factors > Eukaryotic Type > Basic helix-loop-helix (bHLH) > Hairy, Fungal regulators

[Genes in model organisms]
Saccharomyces cerevisiae (budding yeast): PHO80
